Pathway: pyruvate fermentation to lactate
Organism: Rhizopus oryzae (Mucormycosis agent) (Rhizopus arrhizus var. delemar)

Class: Fermentation

Sub-pathway: (S)-lactate from pyruvate
Step 1 of 1: L-lactate dehydrogenase A, gene LDHA, UniProt Q9P4B6, EC 1.1.1.27
  (S)-lactate + NAD(+) = pyruvate + NADH + H(+) [RHEA:23444]
  Location: Cytoplasm
  Function: Converts pyruvate to lactate.
Step 1 of 1: L-lactate dehydrogenase B, gene LDHB, UniProt Q9P4B5, EC 1.1.1.27
  (S)-lactate + NAD(+) = pyruvate + NADH + H(+) [RHEA:23444]
  Location: Cytoplasm
